Text mining of the figure suggests these Homo sapiens genes: SHH, PTCH1, SMO, GLI2, GLI1, IGFBP3, GRB2, MDM2, BAD, TSC2, TSC1

Caption: Molecular Interplay Between IGF, PI3K/Akt/mTOR, Ras/Raf/MEK/ERK, Wnt/β-Catenin, and Hedgehog Pathways
Paper: Advances in the role of the IGF signaling system in myelodysplastic syndromes and acute myeloid leukemia. Yifan Wang, et al. Front Oncol. 2025;15(NA). PMC12234572, F2
Pathway figure: Advances in the role of the IGF signaling system in myelodysplastic syndromes and acute myeloid leukemia
